Organism: Saccharomyces cerevisiae
Source: UbiBrowser, known E3 ligase substrates

Substrates (13):
- CLN1 (cyclin CLN1): PMID 22199232
- CLN2 (cyclin CLN2): PMID 22199232
- FBP1 (fructose 1,6-bisphosphate 1-phosphatase): PMID 22199232
- GAL2 (galactose permease GAL2): PMID 22199232
- GIC2 (Gic2p): PMID 22199232
- GIS4 (Gis4p): PMID 22199232
- GRR1 (SCF ubiquitin ligase complex subunit GRR1): PMID 22199232
- HOF1 (formin-binding protein HOF1): PMID 22199232
- IME2 (protein kinase IME2): PMID 22199232
- MKS1 (Mks1p): PMID 22199232
- MTH1 (Mth1p): PMID 22199232
- SIC1 (cyclin-dependent protein serine/threonine kinase inhibiting protein SIC1): PMID 22199232
- STD1 (Std1p): PMID 22199232

E3 family: Other
E3 ubiquitin ligase: GRR1 (SCF ubiquitin ligase complex subunit GRR1)
